Organism: Mycobacterium leprae (strain TN)

Member: Biotin-dependent acyl-coenzyme A carboxylase alpha3 subunit, gene bccA (ML0726), UniProt P46392, EC 6.3.4.14
  N(6)-biotinyl-L-lysyl-[protein] + hydrogencarbonate + ATP => N(6)-carboxybiotinyl-L-lysyl-[protein] + ADP + phosphate + H(+) [RHEA:13501]
  Cofactors: Mg(2+), Mn(2+), biotin
  Evidence for the pathway: by similarity

Pathway: fatty acid biosynthesis (lipid metabolism) in Mycobacterium leprae (strain TN).
